Compound: Tetracenomycin E
KEGG compound C12370

Properties:
* Formula: C22H16O8
* Exact mass: 408.0845
* Mol weight: 408.36

Reactions:
* Tetracenomycin B3 <=> Tetracenomycin E (R06702)
* Tetracenomycin E + S-Adenosyl-L-methionine <=> Tetracenomycin A2 + S-Adenosyl-L-homocysteine (R06703, EC 2.1.1.-)

Pathways:
* Biosynthesis of type II polyketide products (map01057)
* Metabolic pathways (map01100)
* Biosynthesis of secondary metabolites (map01110)

Modules:
* Tetracenomycin C/8-demethyltetracenomycin C biosynthesis, tetracenomycin F2 => tetracenomycin C/8-demethyltetracenomycin C (M00783)

Classification:
* Lipids > PK  Polyketides > PK13 Aromatic polyketides > PK1312 Other aromatic polyketides

Cross-references:
* PubChem: 582760
* J-GLOBAL: J2.781.948F
